L-Selenocysteinyl-tRNA(Sec)
KEGG compound C06482

[Properties]
- Formula: C13H22NO11PSeR2(C5H8O6PR)n

[Reactions]
- L-Seryl-tRNA(Sec) + Selenophosphoric acid <=> L-Selenocysteinyl-tRNA(Sec) + Orthophosphate (R08219, EC 2.9.1.1)
- O-Phosphoseryl-tRNA(Sec) + Selenophosphoric acid + H2O <=> L-Selenocysteinyl-tRNA(Sec) + 2 Orthophosphate (R08224, EC 2.9.1.2)

[Pathways]
- Selenocompound metabolism (map00450)
- Aminoacyl-tRNA biosynthesis (map00970)
- Metabolic pathways (map01100)

[Comment]
- Generic compound in reaction hierarchy

[Cross-references]
- PubChem: 8713
